MTHFR: pathway-derived functional interactions
Reactome functional interaction network. Organism: Homo sapiens.

MTHFR is acted on by [expression control] SREBF1, USF1.